iJN1463: Heavy Metal Tolerance
Organism: Pseudomonas putida KT2440
32 reactions and 22 genes.

1. Cadmium (Cd+2) ABC transporter (periplasm) (CD2abcpp), EC 3.6.3.46, 3.6.3.3
   ATP [cytosol] + Cadmium [cytosol] + H2O [cytosol] -> ADP [cytosol] + Cadmium [periplasm] + H+ [cytosol] + Phosphate [cytosol]
   Genes: cadA-III [PP_5139]
   Rhea 12134, 12135; MetaNetX MNXR96495

2. Cadmium  Cd2  transport out via proton antiport  periplasmexternal (CD2t6)
   Cadmium [periplasm] + H+ [periplasm] -> Cadmium [extracellular space] + H+ [cytosol]
   Genes: czcA-I [PP_0043] and czcB-I [PP_0044] and czcC-I [PP_0045]

3. Cadmium (Cd+2) transport out via proton antiport (periplasm) (CD2t3pp)
   Cadmium [cytosol] + H+ [periplasm] -> Cadmium [periplasm] + H+ [cytosol]
   Genes: fieF [PP_4774]
   Rhea 28740, 28741; MetaNetX MNXR96497

4. Cadmium (Cd+2) transport out via proton antiport (periplasm) (CD2t4pp)
   Cadmium [cytosol] + H+ [periplasm] + Potassium [periplasm] -> Cadmium [periplasm] + H+ [cytosol] + Potassium [cytosol]
   Genes: PP_0026
   MetaNetX MNXR96498

5. Cadmium  Cd2  transport out via proton antiport  cytosolexternal (CD2t5)
   Cadmium [cytosol] + H+ [periplasm] -> Cadmium [extracellular space] + H+ [cytosol]
   Genes: czcA-I [PP_0043] and czcB-I [PP_0044] and czcC-I [PP_0045]

6. Chromate reductase (CRO4Rx)
   Chromate + 2 H+ + 2 NADH + 2 O2 -> Chromite + 2 Hydrogen peroxide + 2 NAD+ + Superoxide anion  (cytosol)
   Genes: chrR [PP_4138]

7. Chromite transport out via proton antiport  cytoplasm to periplasm (CRO2t3pp)
   Chromite [cytosol] + H+ [periplasm] -> Chromite [periplasm] + H+ [cytosol]
   Genes: PP_2556

8. Chromate reductase (CRO4Ry)
   Chromate + 2 H+ + 2 NADPH + 2 O2 -> Chromite + 2 Hydrogen peroxide + 2 NADP+ + Superoxide anion  (cytosol)
   Genes: chrR [PP_4138]

9. Chromate transport out via proton antiport (cytoplasm to periplasm) (CRO4t3pp)
   Chromate [cytosol] + H+ [periplasm] -> Chromate [periplasm] + H+ [cytosol]
   Genes: PP_2556
   MetaNetX MNXR96913

10. Copper (Cu+2) ABC transporter (periplasm) (CU2abcpp), EC 3.6.3.4
   ATP [cytosol] + Copper [cytosol] + H2O [cytosol] -> ADP [cytosol] + Copper [periplasm] + H+ [cytosol] + Phosphate [cytosol]
   Genes: cadA-II [PP_0586]
   Rhea 10376, 10377; MetaNetX MNXR96950

11. Copper (Cu+2) transport via diffusion (extracellular to periplasm) (CU2tex)
   Copper [extracellular space] <-> Copper [periplasm]
   Rhea 28705, 28706; MetaNetX MNXR96951

12. Copper  Cu2  transport out via proton antiport  periplasm (CU2t4pp)
   Copper [cytosol] + H+ [periplasm] + Potassium [periplasm] -> Copper [periplasm] + H+ [cytosol] + Potassium [cytosol]
   Genes: PP_0026

13. Copper transport out via proton antiport (CUt3)
   Cu+ [cytosol] + H+ [extracellular space] -> Cu+ [extracellular space] + H+ [cytosol]
   Genes: czcC [PP_5385] and cusB [PP_5386] and cusA [PP_5387] and cusF [PP_5388]
   MetaNetX MNXR96953

14. Iron (Fe+2) transport out via proton antiport (periplasm) (FE2t3pp)
   Fe2+ [cytosol] + H+ [periplasm] -> Fe2+ [periplasm] + H+ [cytosol]
   Genes: fieF [PP_4774]
   Rhea 29441, 29439; MetaNetX MNXR99506

15. Mercury (Hg+2) transport out via proton antiport (periplasm) (HG2t3pp)
   H+ [periplasm] + Mercury charged 2 [cytosol] -> H+ [cytosol] + Mercury charged 2 [periplasm]
   Genes: fieF [PP_4774]
   MetaNetX MNXR100624

16. Manganese (Mn+2) transport out via proton antiport (periplasm) (MN2t3pp)
   H+ [periplasm] + Manganese [cytosol] -> H+ [cytosol] + Manganese [periplasm]
   Genes: fieF [PP_4774]
   MetaNetX MNXR101669

17. Nickle (Ni+2) transport out via proton antiport (periplasm) (NI2t3pp)
   H+ [periplasm] + Nickel [cytosol] -> H+ [cytosol] + Nickel [periplasm]
   Genes: fieF [PP_4774]
   MetaNetX MNXR101956

18. Nickel transport out via antiport (periplasm) (NI2t4pp)
   H+ [periplasm] + Potassium [periplasm] + Nickel [cytosol] -> H+ [cytosol] + Potassium [cytosol] + Nickel [periplasm]
   Genes: PP_0026
   MetaNetX MNXR101957

19. Lead  Pb2  ABC transporter  efflux  periplasm (PB2abcpp)
   ATP [cytosol] + H2O [cytosol] + Pb2 [cytosol] -> ADP [cytosol] + H+ [cytosol] + Pb2 [periplasm] + Phosphate [cytosol]
   Genes: cadA-III [PP_5139]

20. Lead  Pb2  transport out via proton antiport  periplasmexternal (PB2t6)
   H+ [periplasm] + Pb2 [periplasm] -> H+ [cytosol] + Pb2 [extracellular space]
   Genes: czcA-I [PP_0043] and czcB-I [PP_0044] and czcC-I [PP_0045]

21. Lead  Pb2  transport out via proton antiport  cytosolexternal (PB2t5)
   H+ [periplasm] + Pb2 [cytosol] -> H+ [cytosol] + Pb2 [extracellular space]
   Genes: czcA-I [PP_0043] and czcB-I [PP_0044] and czcC-I [PP_0045]

22. Antimonite transporter via proton antiport  periplasm (SBO3t2pp)
   H+ [periplasm] + Antimonite [cytosol] -> H+ [cytosol] + Antimonite [periplasm]
   Genes: arsB-II [PP_2717] or arsB-I [PP_1929]

23. Zinc (Zn+2) ABC transporter, efflux (periplasm) (ZN2abcpp), EC 3.6.3.5
   ATP [cytosol] + H2O [cytosol] + Zinc [cytosol] -> ADP [cytosol] + H+ [cytosol] + Phosphate [cytosol] + Zinc [periplasm]
   Genes: cadA-I [PP_0041] or cadA-III [PP_5139]
   Rhea 20622, 20624; MetaNetX MNXR105277

24. Zinc  Zn2  transport out via proton antiport  periplasmexternal (ZN2t6)
   H+ [periplasm] + Zinc [periplasm] -> H+ [cytosol] + Zinc [extracellular space]
   Genes: (czcA-I [PP_0043] and czcB-I [PP_0044] and czcC-I [PP_0045]) or (czcA-II [PP_2410] and czcB-II [PP_2409] and czcC-II [PP_2408])

25. Zinc (Zn+2) transport out via proton antiport (periplasm) (ZN2t3pp)
   H+ [periplasm] + Zinc [cytosol] -> H+ [cytosol] + Zinc [periplasm]
   Genes: fieF [PP_4774]
   Rhea 28842, 28840; MetaNetX MNXR105278

26. Zinc transport out via antiport (periplasm) (ZN2t4pp)
   H+ [periplasm] + Potassium [periplasm] + Zinc [cytosol] -> H+ [cytosol] + Potassium [cytosol] + Zinc [periplasm]
   Genes: PP_0026
   MetaNetX MNXR105279

27. Zinc  Zn2  transport out via proton antiport  cytosolexternal (ZN2t5)
   H+ [periplasm] + Zinc [cytosol] -> H+ [cytosol] + Zinc [extracellular space]
   Genes: (czcA-I [PP_0043] and czcB-I [PP_0044] and czcC-I [PP_0045]) or (czcA-II [PP_2410] and czcB-II [PP_2409] and czcC-II [PP_2408])

28. Silver transport out via proton antiport (AGt3)
   Silver [cytosol] + H+ [extracellular space] -> Silver [extracellular space] + H+ [cytosol]
   Genes: czcC [PP_5385] and cusB [PP_5386] and cusA [PP_5387] and cusF [PP_5388]
   MetaNetX MNXR95620

29. Arsenate reductase (ASR), EC 1.20.4.1
   Arsenate + 2 Reduced glutathione -> Arsenite + Oxidized glutathione + H2O  (cytosol)
   Genes: yfgD [PP_1645] or PP_1928 or PP_2716
   MetaNetX MNXR96113

30. Arsenite transporter via proton antiport  periplasm (ASO3t2pp)
   Arsenite [cytosol] + H+ [periplasm] -> Arsenite [periplasm] + H+ [cytosol]
   Genes: arsB-I [PP_1929] or arsB-II [PP_2717]

31. Cobalt (Co+2) transport out via proton antiport (periplasm) (COBALT2t3pp)
   Co2+ [cytosol] + H+ [periplasm] -> Co2+ [periplasm] + H+ [cytosol]
   Genes: fieF [PP_4774]
   MetaNetX MNXR96820

32. Cobalt transport out via proton antiporter (periplasm) (COBALTt4pp)
   Co2+ [cytosol] + H+ [periplasm] + Potassium [periplasm] -> Co2+ [periplasm] + H+ [cytosol] + Potassium [cytosol]
   Genes: PP_0026
   MetaNetX MNXR96822

Genes: arsB-I, arsB-II, cadA-III, fieF, PP_0026, czcA-I, czcB-I, czcC-I, PP_2556, chrR, cadA-II, czcC, cusB, cusA, cusF, cadA-I, czcA-II, czcB-II, czcC-II, yfgD, PP_1928, PP_2716